Caption: Proposal to obtain double labeling on acetyl groups derived from [3-13C]propionate. NDP, nucleotide diphosphate; NTP, nucleotide triphosphate. *, carbons directly derived from the initial labeled 3-[13C]propionate; •, labeling derived from scrambling at the level of succinate.
Paper: Metabolic Pathway for Propionate Utilization by Phosphorus-Accumulating Organisms in Activated Sludge: 13C Labeling and In Vivo Nuclear Magnetic Resonance. Paulo C. Lemos, et al. Appl Environ Microbiol. 2003 Jan;69(1):241-251. PMC152432, F8
Pathway figure: Proposal to obtain double labeling on acetyl groups derived from [3-13C]propionate
